Soat1: innate immunity interactions
Curated in InnateDB. Organism: Mus musculus.

Eed interacts with Soat1 (physical association). coimmunoprecipitation, stem cell, embryo, PMID 24457600; affinity chromatography technology, PMID 24457600